# U 0521
KEGG compound C15475

[Properties]
* Formula: C10H12O3
* Exact mass: 180.0786
* Mol weight: 180.20

[Pathways]
* Catecholamine transferase inhibitors (map07216)

[Cross-references]
* CAS: 5466-89-7
* PubChem: 17396469
* ChEBI: 79967
* J-GLOBAL: J23.582B
